Glycine biosynthesis in Staphylococcus aureus (strain Mu50 / ATCC 700699)

Class: Amino-acid biosynthesis

Sub-pathway: glycine from L-serine
Step 1 of 1: Serine hydroxymethyltransferase, gene glyA (SAV2113), UniProt P66803, EC 2.1.2.1
  (6R)-5,10-methylene-5,6,7,8-tetrahydrofolate + glycine + H2O = (6S)-5,6,7,8-tetrahydrofolate + L-serine [RHEA:15481]
  Cofactors: pyridoxal 5'-phosphate
  Location: Cytoplasm
  Evidence for the pathway: by sequence model
